EC 1.5.3.7: L-pipecolate oxidase

Class: Oxidoreductases (EC 1.-.-.-) > Acting on the CH-NH group of donors (EC 1.5.-.-) > With oxygen as acceptor (EC 1.5.3.-)
Reaction catalysed:
- L-pipecolate + O2 = L-1-piperideine-6-carboxylate + H2O2 + H(+)
Rhea reactions: L-pipecolate + O2 = L-1-piperideine-6-carboxylate + H2O2 + H(+) (RHEA:11992)
Comments:
- The product reacts with water to form (S)-2-amino-6-oxohexanoate.
Cofactors recorded on its proteins: FAD (6)
Pathways recorded on its proteins:
- Mycotoxin biosynthesis (2)

Swiss-Prot proteins (8 in 8 organisms):
- Bos taurus (Bovine): PIPOX (Q29RU9)
- Dictyostelium discoideum (Social amoeba): DDB_G0291301 (Q54EW2)
- Homo sapiens (Human): PIPOX (Q9P0Z9)
- Metarhizium robertsii (strain ARSEF 23 / ATCC MYA-3075) (Metarhizium anisopliae (strain ARSEF 23)): swnR (E9F8M2)
- Mus musculus (Mouse): Pipox (Q9D826)
- Schizosaccharomyces pombe (strain 972 / ATCC 24843) (Fission yeast): fap1 (O43029)
- Trichophyton mentagrophytes (strain ATCC MYA-4681 / CBS 112371) (Arthroderma benhamiae): swnR (D4AN96)
- Verticillium dahliae (strain VdLs.17 / ATCC MYA-4575 / FGSC 10137) (Verticillium wilt): SOX1 (G2XDI2)
